Equation: 5alpha-androst-1-ene-3,17-dione + A = androsta-1,4-diene-3,17-dione + AH2
Left side:
- 5alpha-androst-1-ene-3,17-dione [5α-androst-1-ene-3,17-dione]: CHEBI:133930; formula C19H26O2, charge 0; SMILES C[C@]12C=CC(=O)C[C@@H]1CC[C@@H]1[C@@H]2CC[C@]2(C)C(=O)CC[C@@H]12
- A [hydrogen acceptor]: CHEBI:13193; formula R, charge 0; SMILES *
Right side:
- androsta-1,4-diene-3,17-dione: CHEBI:40799; formula C19H24O2, charge 0; SMILES C[C@]12C=CC(=O)C=C1CC[C@@H]1[C@@H]2CC[C@]2(C)C(=O)CC[C@@H]12
- AH2 [hydrogen donor]: CHEBI:17499; formula H2R, charge 0; SMILES [H]*[H]
Reaction SMILES (left to right): [H][C@@]12CC[C@@]3([H])[C@]4([H])CCC(=O)[C@@]4(C)CC[C@]3([H])[C@@]1(C)C=CC(=O)C2.*>>[H][C@@]12CCC3=CC(=O)C=C[C@]3(C)[C@@]1([H])CC[C@]1(C)C(=O)CC[C@@]21[H].[H]*[H]
Status: approved, chemically balanced.
Specific form of: a 3-oxo-5alpha-steroid + A = a 3-oxo-Delta(4)-steroid + AH2 (RHEA:13805)

Enzymes curated in Swiss-Prot (2 proteins, 2 organisms):
- Comamonas testosteroni (Pseudomonas testosteroni): (Q59327; experimental; PMID:8655514)
- Rhodococcus jostii (strain RHA1): RHA1_ro05698 (Q0S4Q9; physiological direction left-to-right; experimental; PMID:22833669)

Literature: PMID:1657885, PMID:8655514

Enzyme classification: EC 1.3.99.5, 3-oxo-5alpha-steroid 4-dehydrogenase (acceptor)
Gene Ontology function: GO:0003865 3-oxo-5-alpha-steroid 4-dehydrogenase activity
Rhea entry RHEA:51060.
